MNXR169806: reaction in the MetaNetX namespace

Reaction: diphosphate (MNXM11) + 15-hydroxy-(5Z,8Z,11Z,13E)-eicosatetraenoyl-CoA (MNXM163128) + AMP (MNXM728294) = ATP (MNXM3) + CoA (MNXM727276) + 15-hydroxy-(5Z,8Z,11Z,13E)-eicosatetraenoate (MNXM734313)
Mass and charge balanced.

The same reaction in each source database:
- Rhea 52116: 15-hydroxy-(5Z,8Z,11Z,13E)-eicosatetraenoate + ATP + CoA = 15-hydroxy-(5Z,8Z,11Z,13E)-eicosatetraenoyl-CoA + AMP + diphosphate
